MNXR184495: reaction in the MetaNetX namespace

Reaction: 2 H(+) + chlorophyll c2 + 2 Reduced-ferredoxins = chlorophyll c1 + 2 Oxidized-ferredoxins
Mass and charge balanced.
Compounds:
- H(+) (MNXM1; mnx:PROTON), H, charge 1, SMILES [H+]
- chlorophyll c2 (MNXM46470; chebi:38203), C35H28MgN4O5, charge 0, SMILES C=CC1=C(C)/C2=C/C3=C(C=C)C(C)=C4/C=C5\N=C(C(/C=C/C(=O)O)=C5C)C5=C6C(=C(C)/C(=C/C1=N2)N6[Mg]N43)C(=O)C5C(=O)OC
- Reduced-ferredoxins (MNXM681091; seedM:cpd28082), Fe2S2*8, charge 5, SMILES [*][*][Fe+2]1([*][*])S[Fe+3]([*][*])([*][*])S1
- chlorophyll c1 (MNXM46468; chebi:38202), C35H30MgN4O5, charge 0, SMILES C=CC1=C2/C=C3\N=C(/C=C4/C(C)=C5C(=O)C(C(=O)OC)C6=C5N4[Mg]N2C(=C1C)/C=C1\N=C6C(/C=C/C(=O)O)=C1C)C(CC)=C3C
- Oxidized-ferredoxins (MNXM588581; seedM:cpd27757), Fe2S2*8, charge 6, SMILES [*][*][Fe+3]1([*][*])S[Fe+3]([*][*])([*][*])S1

The same reaction in each source database:
- ModelSEED rxn42228: chlorophyll c1 + 2 Oxidized-ferredoxins = 2 H+ + chlorophyll c2 + 2 Reduced-ferredoxins
